Pathway figure: Changes in the expression of cell cycle-related genes during MNV-1 infection
Paper: Murine Norovirus Replication Induces G0/G1 Cell Cycle Arrest in Asynchronously Growing Cells. Colin Davies, et al. J Virol. 2015 Jun 1;89(11):6057-6066. PMC4442456, FIG 1
Candidate Homo sapiens genes, from OCR of the figure and alias matching: EP300, BUB1, TGFB1, TGFBI, SAXO6, AIR, GSK3B, ATM, SMAD3, SMAD4, PTTG1, YWHAG, GADD45A, CDC25B, CDK2, CDH1, WEE1

Caption: Changes in the expression of cell cycle-related genes during MNV-1 infection. Asynchronously growing RAW264.7 cells were mock infected or MNV-1 infected for 18 h prior to RNA extraction, and gene expression was analyzed by Affymetrix Mouse 430 2.0 microarrays (as described in Materials and Methods). Only the genes in the “Cell cycle (Mus musculus)” pathway (WP190) are shown; the full set of data is available from NCBI GEO (accession no. GSE61562). Genes with higher mRNA expression are shown in orange to red (2-fold), and those with lower levels are in shades of green (5-fold). Those in darkest green are reduced >5-fold. Visualization used PathVisio (). When multiple Affymetrix probe sets correspond to a gene, more than one bar is shown. Several of the downregulated cyclin genes (designated with the format Ccnxx [e.g., Ccna2 and Ccnb2]) showed highly significant reductions and were chosen for further study.
